# Hmga2 (high mobility group AT-hook 2)

Organism: Mus musculus
Source: PhosphoSitePlus regulatory sites

Modified sites with a known effect (2):
- S44 phosphorylation: QEPTCEPsPKRPRGR | function: molecular association, regulation; protein conformation | other binding: DNA (disrupted) | PMID 10636877
- S59 phosphorylation: PKGSKNKsPSKAAQK | function: molecular association, regulation; protein conformation | other binding: DNA (disrupted) | PMID 10636877

Protein type: DNA-binding; Oncoprotein
UniProt: P52927
